Pencycuron: biotransformation pathway (enviPath, EAWAG-SOIL)

Metabolites detected at >10% AR or at 2 successive times >5% AR were pencycuron-PB-amine (max. 45.0% AR on day 100), pencycuron-phenyl-cyclopentyl-urea (max 6.6% AR on day 91) and pencycuronketone (max 7.9% AR on day 77). Mineralisation of pencycuron (methylene-label) at 20°C represented 6.5-40.9% AR on day 84-91 (5 soils) and 4.7-46.3% AR on day 104-120 (12 soils). Mineralisation of pencycuron (phenyl-UL-label) at 20°C in four soils represented 19.3-27.4% AR on day 91 and 21.0-29.4% AR on day 104. Non-extractable residues never exceeded 70% AR: for pencycuron (methylene-label) (12 soils) maximum 11.2-24.0% AR after 100-120 days and for pencycuron (phenyl-UL-label) (4 soils) maximum 34.1-44.5% AR after 104 days. Aerobic metabolism of pencycuron proceeds due to hydrolysis and microbial processes. The ultimate breakdown products are CO2 and non-extractable residues.The proposed metabolic pathway with the identified degradation products is based on studies with pencycuron radiolabelled in the phenyl-ring or at the methylene position. The formation of the metabolite pencycuronpheyl- cyclopentyl-urea from pencycuron-ketone will lead to the loss of the chlorophenyl moiety. The formation of the metabolite pencycuron-descyclopentyl from pencycuron will lead to the loss of the cyclopentyl moiety. Due to the labelling positions of pencycuron in the submitted studies, information on the fate of these two moieties is not available. This information is required in order to assess whether any metabolites are formed for which an environmental risk assessment is required.